Increased sphingolipid-1-phosphate leads to Histone deacetylase inhibition
Key event relationship 2698, AOP-Wiki
Upstream event: Increased sphingolipid-1-phosphate
Downstream event: Histone deacetylase inhibition

Part of:
- Ceramide synthase inhibition leading to neural tube defects (AOP 449)